tetradecanoyl-CoA + (R)-carnitine = O-tetradecanoyl-(R)-carnitine + CoA
Rhea reaction RHEA:44832

Left side:
- tetradecanoyl-CoA [myristoyl-CoA(4−)]: CHEBI:57385; formula C35H58N7O17P3S, charge -4; SMILES CCCCCCCCCCCCCC(=O)SCCNC(=O)CCNC(=O)[C@H](O)C(C)(C)COP(=O)([O-])OP(=O)([O-])OC[C@H]1O[C@@H](n2cnc3c(N)ncnc32)[C@H](O)[C@@H]1OP(=O)([O-])[O-]
- (R)-carnitine: CHEBI:16347; formula C7H15NO3, charge 0; SMILES C[N+](C)(C)C[C@H](O)CC(=O)[O-]
Right side:
- O-tetradecanoyl-(R)-carnitine [O-tetradecanoyl-L-carnitine]: CHEBI:84634; formula C21H41NO4, charge 0; SMILES CCCCCCCCCCCCCC(=O)O[C@H](CC(=O)[O-])C[N+](C)(C)C
- CoA [coenzyme A(4−)]: CHEBI:57287; formula C21H32N7O16P3S, charge -4; SMILES CC(C)(COP(=O)([O-])OP(=O)([O-])OC[C@H]1O[C@@H](n2cnc3c(N)ncnc32)[C@H](O)[C@@H]1OP(=O)([O-])[O-])[C@@H](O)C(=O)NCCC(=O)NCCS
Reaction SMILES (left to right): CCCCCCCCCCCCCC(=O)SCCNC(=O)CCNC(=O)[C@H](O)C(C)(C)COP(=O)([O-])OP(=O)([O-])OC[C@H]1O[C@@H](N2C=NC3=C2N=CN=C3N)[C@H](O)[C@@H]1OP(=O)([O-])[O-].C[N+](C)(C)C[C@H](O)CC(=O)[O-]>>CCCCCCCCCCCCCC(=O)O[C@H](CC(=O)[O-])C[N+](C)(C)C.CC(C)(COP(=O)([O-])OP(=O)([O-])OC[C@H]1O[C@@H](N2C=NC3=C2N=CN=C3N)[C@H](O)[C@@H]1OP(=O)([O-])[O-])[C@@H](O)C(=O)NCCC(=O)NCCS
Status: approved, chemically balanced.
Cross-references: MetaCyc RXN-18370
Specific form of: (R)-carnitine + an acyl-CoA = an O-acyl-(R)-carnitine + CoA (RHEA:45068); a fatty acyl-CoA + (R)-carnitine = a fatty acyl-L-carnitine + CoA (RHEA:78751)

Enzymes curated in Swiss-Prot (8 proteins, 8 organisms):
- Homo sapiens (Human): CPT2, Carnitine O-palmitoyltransferase 2, mitochondrial (P23786; experimental; PMID:20538056)
- Bos taurus (Bovine): CPT2, Carnitine O-palmitoyltransferase 2, mitochondrial (Q2KJB7; by similarity)
- Danio rerio (Zebrafish) (Brachydanio rerio): cpt2, Carnitine O-palmitoyltransferase 2, mitochondrial (Q5U3U3; by similarity)
- Macaca fascicularis (Crab-eating macaque) (Cynomolgus monkey): CPT2, Carnitine O-palmitoyltransferase 2, mitochondrial (Q60HG9; by similarity)
- Mus musculus (Mouse): Cpt2, Carnitine O-palmitoyltransferase 2, mitochondrial (P52825; by similarity)
- Rattus norvegicus (Rat): Cpt2, Carnitine O-palmitoyltransferase 2, mitochondrial (P18886; by similarity)
- Xenopus laevis (African clawed frog): cpt2, Carnitine O-palmitoyltransferase 2, mitochondrial (Q7ZXE1; by similarity)
- Xenopus tropicalis (Western clawed frog) (Silurana tropicalis): cpt2, Carnitine O-palmitoyltransferase 2, mitochondrial (Q6P4X5; by similarity)

Literature: PMID:15466478, PMID:20538056
